RHEA:82175: isoflavone 3'-O-methyltransferase

Enzyme classification: EC 2.1.1.398, isoflavone 3'-O-methyltransferase
Equation: a 3'-hydroxyisoflavone + S-adenosyl-L-methionine = a 3'-methoxyisoflavone + S-adenosyl-L-homocysteine + H(+)
Left side:
- a 3'-hydroxyisoflavone [3'-hydroxyisoflavones]: CHEBI:232082; formula C15HO3R9, charge 0; SMILES *c1oc2c(*)c(*)c(*)c(*)c2c(=O)c1-c1c(*)c(*)c(*)c(O)c1*
- S-adenosyl-L-methionine [S-adenosyl-L-methionine zwitterion]: CHEBI:59789; formula C15H23N6O5S, charge 1; SMILES C[S+](CC[C@H]([NH3+])C(=O)[O-])C[C@H]1O[C@@H](n2cnc3c(N)ncnc32)[C@H](O)[C@@H]1O
Right side:
- a 3'-methoxyisoflavone [3'-methoxyisoflavones]: CHEBI:232083; formula C16H3O3R9, charge 0; SMILES *c1oc2c(*)c(*)c(*)c(*)c2c(=O)c1-c1c(*)c(*)c(*)c(OC)c1*
- S-adenosyl-L-homocysteine [S-adenosyl-L-homocysteine zwitterion]: CHEBI:57856; formula C14H20N6O5S, charge 0; SMILES Nc1ncnc2c1ncn2[C@@H]1O[C@H](CSCC[C@H]([NH3+])C(=O)[O-])[C@@H](O)[C@H]1O
- H(+) [hydron]: CHEBI:15378; formula H, charge 1; SMILES [H+]
Reaction SMILES (left to right): *C1=C(*)C(*)=C2C(=O)/C(C3=C(*)C(*)=C(*)C(O)=C3*)=C(/*)OC2=C1*.C[S+](CC[C@H]([NH3+])C(=O)[O-])C[C@H]1O[C@@H](N2C=NC3=C2N=CN=C3N)[C@H](O)[C@@H]1O>>*C1=C(*)C(*)=C2C(=O)/C(C3=C(*)C(*)=C(*)C(OC)=C3*)=C(/*)OC2=C1*.NC1=NC=NC2=C1N=CN2[C@@H]1O[C@H](CSCC[C@H]([NH3+])C(=O)[O-])[C@@H](O)[C@H]1O.[H+]
Status: approved, chemically balanced.
Cross-references: MetaCyc RXN-24569; KEGG R13427
General form of 1 reaction(s):
- 3',4',7-trihydroxyisoflavone + S-adenosyl-L-methionine = 7,4'-dihydroxy-3'-methoxyisoflavone-7-olate + S-adenosyl-L-homocysteine + H(+) (RHEA:82183)

Enzymes curated in Swiss-Prot (1 proteins, 1 organisms):
- Pueraria montana var. lobata (Kudzu vine) (Pueraria lobata): OMT4, Isoflavone 3'-O-methyltransferase 4 (A0A1L1Z440; physiological direction left-to-right; experimental; PMID:27458460)

Literature: PMID:27458460
